ATP:dUDP phosphotransferase
KEGG reaction R02331

Equation
ATP + dUDP <=> ADP + dUTP

Compounds
  ATP (C00002, C10H16N5O13P3)
  ADP (C00008, C10H15N5O10P2)
  dUTP (C00460, C9H15N2O14P3)
  dUDP (C01346, C9H14N2O11P2)

Substrate-product pairs
  ATP / ADP (RC00002)
  dUTP / dUDP (RC00002)

Pathways
  Pyrimidine metabolism (map00240)
  Metabolic pathways (map01100)
  Nucleotide metabolism (map01232)

Modules
  Deoxyribonucleotide biosynthesis, ADP/GDP/CDP/UDP => dATP/dGTP/dCTP/dUTP (M00053)
  Pyrimidine deoxyribonucleotide biosynthesis, UDP => dTTP (M00938)

Enzymes
  nucleoside-diphosphate kinase (EC 2.7.4.6)

Orthologs
  nucleoside-diphosphate kinase (ndk, NME, K00940): human NME6, NME7, NME1, NME2, NME3, NME4, NME1-NME2, NME5; budding yeast YNK1; Arabidopsis NDPK1, NDPK3, AT4G23900, NDPK2; E. coli ndk
  adenylate/nucleoside-diphosphate kinase (AK9, K18533): human AK9

Cross-references
  RHEA: 28585
